EC 3.7.1.17: 4,5:9,10-diseco-3-hydroxy-5,9,17-trioxoandrosta-1(10),2-diene-4-oate hydrolase (BRENDA)
Reaction: (1E,2Z)-3-hydroxy-5,9,17-trioxo-4,5:9,10-disecoandrosta-1(10),2-dien-4-oate + H2O = 3-[(3aS,4S,7aS)-7a-methyl-1,5-dioxo-octahydro-1H-inden-4-yl]propanoate + (2Z,4Z)-2-hydroxyhexa-2,4-dienoate
Class: Hydrolases > Acting on carbon-carbon bonds > In ketonic substances
Synonyms: 2-hydroxy-6-oxo-6-phenylhexa-2,4-dienoate hydrolase, 2-hydroxy-6-oxo-6-phenylhexa-2,4-dienoic acid hydrolase, HsaD, TesD
BRENDA pathways: androgen and estrogen metabolism
MetaCyc pathways: androstenedione degradation I (aerobic)

Horinouchi, M.; Hayashi, T.; Yamamoto, T.; Kudo, T. A new bacterial steroid degradation gene cluster in Comamonas testosteroni TA441 which consists of aromatic-compound degradation genes for seco-steroids and 3-ketosteroid dehydrogenase genes (2003), Appl. Environ. Microbiol., 69, 4421-4430.
Organisms: Comamonas testosteroni, Comamonas testosteroni TA441
Substrates and products: 4,5-9,10-diseco-3-hydroxy-5,9,17-trioxoandrosta-1(10),2-dien-4-oic acid + H2O -> 9,17-dioxo-1,2,3,4,10,19-hexanorandrostan-5-oic acid + 2-hydroxyhexa-2,4-dienoic acid [Comamonas testosteroni, Comamonas testosteroni TA441]
Names used: TesD [Comamonas testosteroni]

Lack, N.; Lowe, E.; Liu, J.; Eltis, L.; Noble, M.; Sim, E.; Westwood, I. Structure of HsaD, a steroid-degrading hydrolase, from Mycobacterium tuberculosis (2007), Acta Crystallogr. Sect. F, 64, 2-7.
Organisms: Mycobacterium tuberculosis, Mycobacterium tuberculosis H37Rv
Natural substrates and products: 4,5-9,10-diseco-3-hydroxy-5,9,17-trioxoandrosta-1(10),2-diene-4-oic acid + H2O -> ? (high specificity) [Mycobacterium tuberculosis, Mycobacterium tuberculosis H37Rv]
Subunits: tetramer (x-ray crystallography) [Mycobacterium tuberculosis]
Crystal structure: sitting drop vapor diffusion method, using 30% (w/v) PEG 3000, 0.1?M CHES, pH 9.5 [Mycobacterium tuberculosis]
Cloning: expressed in Pseudomonas putida strain KT4224 [Mycobacterium tuberculosis]
Purification: Ni affinity column chromatography [Mycobacterium tuberculosis]
Names used: HsaD [Mycobacterium tuberculosis]

Lack, N.; Kawamura, A.; Fullam, E.; Laurieri, N.; Beard, S.; Russell, A.; Evangelopoulos, D.; Westwood, I.; Sim, E. Temperature stability of proteins essential for the intracellular survival of Mycobacterium tuberculosis (2009), Biochem. J., 418, 369-378.
Organisms: Mycobacterium tuberculosis, Mycobacterium tuberculosis H37Rv
Substrates and products: 2-hydroxy-6-oxo-6-phenylhexa-2,4-dienoic acid + H2O -> ? [Mycobacterium tuberculosis, Mycobacterium tuberculosis H37Rv]
KM: 0.23 mM for 2-Hydroxy-6-oxo-6-phenylhexa-2,4-dienoic acid (apparent value, in 100 mM of phosphate buffer (pH 7.4) with 20 mM NaCl, temperature not specified in the publication) [Mycobacterium tuberculosis]
kcat: 0.25 s-1 for 2-Hydroxy-6-oxo-6-phenylhexa-2,4-dienoic acid (in 100 mM of phosphate buffer (pH 7.4) with 20 mM NaCl, temperature not specified in the publication) [Mycobacterium tuberculosis]
kcat/KM: 1.129 mM-1 s-1 for 2-Hydroxy-6-oxo-6-phenylhexa-2,4-dienoic acid (apparent value, in 100 mM of phosphate buffer (pH 7.4) with 20 mM NaCl, temperature not specified in the publication) [Mycobacterium tuberculosis]
Localisation: cytosol [Mycobacterium tuberculosis]
Subunits: homotetramer (x * 33800, His6-tagged enzyme, estimated from SDS-PAGE) [Mycobacterium tuberculosis]
Molecular weight: 33800 Da (x * 33800, His6-tagged enzyme, estimated from SDS-PAGE) [Mycobacterium tuberculosis]; 132000 Da (calculated from amino acid sequence) [Mycobacterium tuberculosis]
Thermal stability: 60-70 °C (the enzyme retains more than 95% of its activity after incubation at 60°C for 30 min. Hydrolytic activity is significantly decreased after incubation at 70°C) [Mycobacterium tuberculosis]
Cloning: expressed in Pseudomonas putida strain KT2442 [Mycobacterium tuberculosis]
Purification: Ni-NTA column chromatography, gel filtration [Mycobacterium tuberculosis]
Names used: 2-hydroxy-6-oxo-6-phenylhexa-2,4-dienoic acid hydrolase [Mycobacterium tuberculosis]; HsaD [Mycobacterium tuberculosis]

Lack, N.; Yam, K.; Lowe, E.; Horsman, G.; Owen, R.; Sim, E.; Eltis, L. Characterization of a carbon-carbon hydrolase from Mycobacterium tuberculosis involved in cholesterol metabolism (2010), J. Biol. Chem., 285, 434-443.
Organisms: Mycobacterium tuberculosis
Substrates and products: 2-hydroxy-6-oxo-6-phenylhexa-2,4-dienoic acid + H2O -> ?; 4,5-9,10-diseco-3-hydroxy-5,9,17-tri-oxoandrosta-1(10),2-diene-4-oic acid + H2O -> 9,17-dioxo-1,2,3,4,10,19-hexanorandrostan-5-oic acid + 2-hydroxy-hexa-2,4-dienoic acid (best substrate); 8-(2-chlorophenyl)-2-hydroxy-5-methyl-6-oxoocta-2,4-dienoic acid + H2O -> ?
KM: 0.008 mM for 2-Hydroxy-6-oxo-6-phenylhexa-2,4-dienoic acid (wild type enzyme, in 100 mM potassium phosphate, pH 7.5, at 25°C); 0.017 mM for 4,5-9,10-diseco-3-hydroxy-5,9,17-tri-oxoandrosta-1(10),2-diene-4-oic acid (wild type enzyme, in 100 mM potassium phosphate, pH 7.5, at 25°C); 0.31 mM for 8-(2-chlorophenyl)-2-hydroxy-5-methyl-6-oxoocta-2,4-dienoic acid (wild type enzyme, in 100 mM potassium phosphate, pH 7.5, at 25°C)
kcat: 0.000085 s-1 for 4,5-9,10-diseco-3-hydroxy-5,9,17-tri-oxoandrosta-1(10),2-diene-4-oic acid (mutant enzyme S114A, in 100 mM potassium phosphate, pH 7.5, at 25°C); 0.066 s-1 for 2-Hydroxy-6-oxo-6-phenylhexa-2,4-dienoic acid (wild type enzyme, in 100 mM potassium phosphate, pH 7.5, at 25°C); 0.33 s-1 for 8-(2-chlorophenyl)-2-hydroxy-5-methyl-6-oxoocta-2,4-dienoic acid (wild type enzyme, in 100 mM potassium phosphate, pH 7.5, at 25°C); 0.55 s-1 for 4,5-9,10-diseco-3-hydroxy-5,9,17-tri-oxoandrosta-1(10),2-diene-4-oic acid (wild type enzyme, in 100 mM potassium phosphate, pH 7.5, at 25°C)
kcat/KM: 1.06 mM-1 s-1 for 8-(2-chlorophenyl)-2-hydroxy-5-methyl-6-oxoocta-2,4-dienoic acid (wild type enzyme, in 100 mM potassium phosphate, pH 7.5, at 25°C); 9 mM-1 s-1 for 2-Hydroxy-6-oxo-6-phenylhexa-2,4-dienoic acid (wild type enzyme, in 100 mM potassium phosphate, pH 7.5, at 25°C); 33 mM-1 s-1 for 4,5-9,10-diseco-3-hydroxy-5,9,17-tri-oxoandrosta-1(10),2-diene-4-oic acid (wild type enzyme, in 100 mM potassium phosphate, pH 7.5, at 25°C)
Variants: S114A (the mutant has a 6500fold lower kcat for 4,59,10-diseco-3-hydroxy-5,9,17-tri-oxoandrosta-1(10),2-diene-4-oic acid compared to the wild type enzyme)
Crystal structure: mutant enzyme S114A, sitting drop vapor diffusion method, using 200 mM KSCN, 24% polyethylene glycol 3.35 K, and 100 mM bis-tris propane, pH 7.0
Cloning: expressed in Escherichia coli strain GJ1158
Purification: Source 15Q anion exchange resin column chromatography
Names used: 2-hydroxy-6-oxo-6-phenylhexa-2,4-dienoate hydrolase; HsaD

Van Der Geize, R.; Yam, K.; Heuser, T.; Wilbrink, M.; Hara, H.; Anderton, M.; Sim, E.; Dijkhuizen, L.; Davies, J.; Mohn, W.; Eltis, L. A gene cluster encoding cholesterol catabolism in a soil actinomycete provides insight into Mycobacterium tuberculosis survival in macrophages (2007), Proc. Natl. Acad. Sci. USA, 104, 1947-1952.
Organisms: Mycobacterium tuberculosis, Mycobacterium tuberculosis H37Rv
Substrates and products: 2-hydroxy-6-oxo-6-phenylhexa-2,4-dienoate + H2O -> ? [Mycobacterium tuberculosis, Mycobacterium tuberculosis H37Rv]; 4,5-9,10-diseco-3-hydroxy-5,9,17-trioxoandrosta-1(10),2-diene-4-oic acid + H2O -> 9,17-dioxo-1,2,3,4,10,19-hexanorandrostan-5-oic acid + ? (the apparent specificity for 4,59,10-diseco-3-hydroxy-5,9,17-trioxoandrosta-1(10),2-diene-4-oic acid is 34fold higher than for 2-hydroxy-6-oxo-6-phenylpentadienoate) [Mycobacterium tuberculosis, Mycobacterium tuberculosis H37Rv]
KM: 0.019 mM for 2-hydroxy-6-oxo-6-phenyl-2,4-hexadienoic acid (in 20 mM HEPES, 80 mM NaCl, at pH 8.0 and 25°C) [Mycobacterium tuberculosis]
Cloning: expressed in Escherichia coli strain GJ1158 [Mycobacterium tuberculosis]
Names used: HsaD [Mycobacterium tuberculosis]

Ryan, A.; Keany, S.; Eleftheriadou, O.; Ballet, R.; Cheng, H.Y.; Sim, E. Mechanism-based inhibition of HsaD: a C-C bond hydrolase essential for survival of Mycobacterium tuberculosis in macrophage (2014), FEMS Microbiol. Lett., 350, 42-47.
Organisms: Mycobacterium tuberculosis
Inhibitors (-): 3,4-dichloroisocoumarin (a broad spectrum covalent inhibitor of serine proteases, the structural homologues of 3,4-dichloroisocoumarin, 7-amino-4-chloro-3-methoxy-1H-2-benzopyran and 3-phenyl-1H-2-benzopyran-1-one, show significantly poorer inhibition); 3-phenyl-1H-2-benzopyran-1-one (weak inhibition); 4-(2-aminoethyl)benzenesulfonyl fluoride (weak inhibition); 4-amidinophenylmethanesulfonyl fluoride (weak inhibition); 4-nitrophenyl-4-[bis(1,3-benzodioxol-5-yl)(hydroxy)methyl]piperidine-1-carboxylate (covalent inhibitor); 6-carbamimidoylnaphthalen-2-yl 4-carbamimidamidobenzoate (weak inhibition); 7-amino-4-chloro-3-methoxy-1H-2-benzopyran (weak inhibition); benzamidine (weak inhibition); eserine (an acetylcholinesterase inhibitor); leupeptin (weak inhibition); inhibition of HsaD by serine protease inhibitors. No inhibition by acetylcholinesterase inhibitors edrophonium, tacrine, and pyridostigmine. Consistent with the lack of a cysteine residue in the active site of HsaD, covalent inhibitor nicotinamide does not significantly inhibit HsaD; neostigmine (an acetylcholinesterase inhibitor); PMSF; Trichlorfon (an acetylcholinesterase inhibitor, weak inhibition)
IC50: 0.63 mM for PMSF (pH 7.5, 21°C, recombinant enzyme)
pH optimum: 7.5 (assay at)
Temperature optimum: 21 °C (aassay at)
Cloning: recombinant expression in Pseudomonas putida strain KT2442
Purification: recombinant enzyme from Pseudomonas putida strain KT2442
Names used: HsaD